PRPF3 (PRP3 pre-mRNA processing factor 3 homolog (S. cerevisiae))
Signalling relations curated in SPIKE. Organism: Homo sapiens.

Upstream: ATM regulates (effect not stated) PRPF3 by phosphorylation [Matsuoka 2007, PMID 17525332]
Upstream: HNF4A regulates (effect not stated) PRPF3 by transcription regulation [Niehof 2008, PMID 18395097]
Interacts with: SF3A2 [PMID 17332742]; DVL3 (IP) [PMID 16189514]; CCDC85B (Y2H) [PMID 16189514]; DVL2 (IP) [PMID 16189514, 16713569]; DPY30 (Y2H) [PMID 16189514]; SNRPN (Y2H) [PMID 17145710, 17353931]; SNURF (IP) [PMID 17353931]; GTPBP3 (IP) [PMID 16189514, 16713569]; U2AF2 (IP) [PMID 16713569]; SART3 (IP) [PMID 16713569]; WBP4 [PMID 16055720]; RNPS1 (Y2H) [PMID 17145710, 17353931]; RAD23B (IP) [PMID 16713569]